MIR132 (microRNA 132)
Signalling relations curated in SPIKE. Organism: Homo sapiens.

Downstream: MIR132 inhibits (-) MECP2 by mrna stability [Alvarez-Saavedra 2011, PMID 21118894]
Downstream: MIR132 inhibits (-) EP300 by mrna stability [Alvarez-Saavedra 2011, PMID 21118894]
Downstream: MIR132 inhibits (-) BTG2 by mrna stability [Alvarez-Saavedra 2011, PMID 21118894]
Downstream: MIR132 inhibits (-) KDM5A by mrna stability [Alvarez-Saavedra 2011, PMID 21118894]
Downstream: MIR132 inhibits (-) ARHGAP32. Luciferase activity assay [Wayman 2008, PMID 18577589]